L-threonine biosynthesis in Granulibacter bethesdensis (strain ATCC BAA-1260 / CGDNIH1)

Class: Amino-acid biosynthesis

Sub-pathway: L-threonine from L-aspartate
Step 4 of 5: Homoserine kinase, gene thrB (GbCGDNIH1_1876), UniProt Q0BQX8, EC 2.7.1.39
  L-homoserine + ATP = O-phospho-L-homoserine + ADP + H(+) [RHEA:13985]
  Evidence for the pathway: by sequence model
